EC 3.5.1.23: ceramidase (BRENDA) (part 3 of 10)
Reaction: a ceramide + H2O = a carboxylate + sphingosine
Function in Homo sapiens: metabolism (acid ceramidase catalyzes the hydrolysis of ceramide into sphingosine, in turn a substrate of sphingosine kinases that catalyze its conversion into the mitogenic sphingosine 1-phosphate) [Camacho 2013]; malfunction (enzyme overexpression attenuates steroidogenic factor 1-stimulated CYP17A1 reporter gene activity. The enzyme not only abrogates Bt2cAMP-dependent CYP17A1 reporter gene activity but also inhibits SF-1-stimulated CYP17A1 reporter gene activity in both untreated and Bt2cAMP-stimulated cells) [Lucki 2012b]; metabolism (ACTH/cAMP signaling promotes nuclear sphingolipid metabolism in an enzyme-dependent manner. ACTH/cAMP signaling promotes the recruitment of the enzyme to multiple steroidogenic gene promoters) [Lucki 2012b]; physiological function (nuclear receptor steroidogenic factor 1 is essential for steroidogenic gene transcription. Acid ceramidase represses nuclear receptor steroidogenic factor 1-dependent gene transcription in H295R human adrenocortical cells by binding to the receptor, molecular mechanism, overview. The enzyme is a coregulatory protein that represses steroidogenic factor 1 function by directly binding to the receptor on steroidogenic factor 1 target gene promoters and plays a key role for nuclear lipid metabolism in regulating gene transcription) [Lucki 2012b]; malfunction (Farber disease, also known as Farber's lipogranulomatosis, is a clinically heterogeneous autosomal recessive disease caused by mutations in the ASAH1 gene, genotype-phenotype correlation, overview) [Alves 2013]; physiological function (the enzyme catalyzes the lysosomal degradation of ceramide to sphingosine and fatty acid) [Alves 2013]; malfunction (leptomycin B prevents acid ceramidase and sphingosine 1-phosphate mediated loss of nuclear PTEN, suggesting an active exportin-mediated event) [Beckham 2013]; physiological function (tumor promotion of acid ceramidase in prostate cancer. Impact of acid ceramidase on the nuclear-cytoplasmic trafficking of tumor suppressor PTEN, immunohistochemical analysis, overview. Acid ceramidase, through sphingosine 1-phosphate, promotes nuclear export of PTEN as a means of promoting tumor formation, cell proliferation, and resistance to therapy. Acid ceramidase promotes a reduction in nuclear PTEN that is dependent upon sphingosine 1-phosphate-mediated activation of Akt) [Beckham 2013]; malfunction (inhibition of acid ceramidase activity sensitizes tumor cells to the effects of antineoplastic agents and radiation. Carmofur inhibits acid ceramidase and increases ceramide levels in human SW403 and LNCaP cells) [Realini 2013]
Function in Homo sapiens: physiological function (acid ceramidase is a cysteine amidase that hydrolyses the proapoptotic lipid ceramide, and is abnormally high in several human tumors, which is suggestive of a role in chemoresistance. The enzyme is involved in the regulation of ceramide levels in cells and modulates the ability of this lipid messenger to influence the survival, growth and death of tumor cells) [Realini 2013]; evolution (distant homologues from nCDase are found in taxa all over evolution reinforcing a crucial role for ceramide) [Coant 2019]; malfunction (nCDase downregulation induces a decrease of cell growth and neuronal differentiation. Gemcitabine treated cells show an increase of the levels of specific ceramides, attributed to a reduction of nCDase expression. The increased ceramide is also implicated in suppression of cell growth. UVB irradiation decreases nCDase activity in keratinocytes, and ceramidase inhibition or siRNA-mediated suppression sensitizes keratinocytes to low-dose-UVB-induced apoptosis. ATRA downregulated nCDase expression at the message level results in less protein and activity in SH-SY5Y neuroblastoma cells. Inhibition of nCDase in colorectal cancer (CRC) cells induces a decrease of phosphorylation of GSK3beta, which activates the kinase. In turn, activated GSK3beta phosphorylated beta-catenin, resulting in a significant decrease in its levels. Inhibition of nCDase results in dephosphorylation and inactivation of Akt, which is responsible for the loss of phosphorylation of GSK3beta and the loss of beta-catenin. Cells overexpressing nCDase are protected from cell death induced by the short chain C6-ceramide) [Coant 2019]; possible mechanism for the catabolism of ceramide by the enzyme. The active site of human neutral ceramidase is a narrow, 20 A deep, hydrophobic pocket with a Zn2+ ion at the base. Hydrophobic residues line the pocket from outside to inside with one side of the active site cavity formed by the ny2-alpha8 helices. His196, Arg257, Tyr579, and Tyr591 were identified as playing critical roles in catalysis and stabilizing the transition state of ceramide hydrolysis, proposed model of ceramide hydrolysis by nCDase in membranes, overview. The membrane-tethered human nCDase involves extracting ceramide from membranes (left) or bile-acid micelles (right) into the deep hydrophobic pocket. The flexible tether allows human nCDase to hydrolyze ceramide in two different physiological forms [Coant 2019]; physiological function (nCDase regulates the levels of bioactive sphingolipid metabolites in the intestinal tract. Role of nCDase in traumatic brain injury. The enzyme is involved in intracellular signaling) [Coant 2019]
Function in Homo sapiens: malfunction (a significantly lower level of acid ceramidase expression was detected in gingival tissues from periodontal patients compared to those from healthy subjects) [Azuma 2018]; physiological function (endogenous acid ceramidase protects epithelial cells from Porphyromonas gingivalis (ATCC 33277)-induced inflammation in vitro. Anti-inflammatory and anti-apoptotic effects of acid ceramidase in host cells exposed to periodontal bacteria, and the attenuation of the expression of host-protective acid ceramidase in periodontal lesions) [Azuma 2018]; metabolism (the enzyme activity is vital to tumor cell biology) [Bai 2018]; treatment of cultured epithelial Chang cells or leukemic T-lymphocytes (Jurkat cells) with purified acid ceramidase results in a dose dependent activation of AKT, p38-kinase and p70S6-kinase, while tyrosine phosphorylation of intracellular proteins remains largely unchanged, determination of intracellular signalling events, proliferation and cell survival, overview. Acid ceramidase treatment does not change expression of tight junction proteins such as ZO-1, ZO-2 and occludin. Cellular viability and proliferation are not affected by acid ceramidase treatment [Baduva 2019]; physiological function (signalling effects induced by acid ceramidase in human epithelial or leukemic cell lines) [Baduva 2019]; malfunction (the genetic loss or inhibition of acid ceramidase prevents formation of glycosphingoid bases) [Ferraz 2016]; physiological function (acid ceramidase actively forms glycosphingoid bases in Gaucher and Fabry disease. Molecular basis of the formation of glucosylsphingosine and globotriaosylsphingosine during deficiency of glucocerebrosidase (Gaucher disease) and alpha-galactosidase A (Fabry disease), active role of acid ceramidase in both processes through deacylation of lysosomal glycosphingolipids, overview. Analysis of the potential pathophysiological relevance of elevated glycosphingoid bases generated through this alternative metabolism in patients suffering from lysosomal glycosidase defects. Possibility of broadened substrate specificity of acid ceramidase during lysosomal lipid accumulation) [Ferraz 2016]; malfunction (the enzyme is overexpressed in several types of cancer and Alzheimer's disease, and its genetic defect causes different incurable disorders) [Ordonez 2019]; development of a method for the specific visualization of catalytically active acid ceramidase in intracellular compartments. Development of activity-based probes for the detection of acid ceramidase, fluorescent SABRAC enzyme inhibitor analogues are used for enzyme detection. An azide-substituted analogue allows the unprecedented labeling of active acid ceramidase in living cells. Cys143 is the catalytic residue in the active site [Ordonez 2019]
Function in Homo sapiens: physiological function (acid ceramidase hydrolyzes ceramides into sphingoid bases and fatty acids) [Ordonez 2019]; malfunction (inhibition of nCDase decreases the development and progression of colorectal tumor growth. Cells overexpressing nCDase are protected from the cell death and Golgi fragmentation induced by C6-ceramide, and they show reduced levels of C6-ceramide and higher levels of sphingosine-1-phosphate (S1P) and sphingosine. nCDase-overexpressing cells show larger increases of sphingosine by 2.3fold compared to control) [Sakamoto 2018]; physiological function (ceramidases hydrolyze ceramides into sphingosine and fatty acids, with sphingosine being further metabolized into sphingosine-1-phosphate (S1P). Ceramidases control the levels of these bioactive sphingolipids in cells and tissues. Neutral ceramidase (nCDase) activity is involved in Wnt/beta-catenin signaling. nCDase is involved in the metabolism of C6-ceramide to sphingosine and subsequently to S1P and possibly ceramide. nCDase is found to be located in both the plasma membrane and in the Golgi apparatus, but it has minimal effects on basal levels of ceramide, sphingosine, or S1P) [Sakamoto 2018]; malfunction (acid ceramidase overexpression in HL-60 confers resistance to the acute myeloid leukemia chemotherapeutic drugs, cytarabine, mitoxantrone, and daunorubicin, and is linked to P-glycoprotein upregulation) [Tan 2019]; metabolism (acid ceramidase overexpression increased NF-kappaB activation whereas NF-kappaB inhibitors reduce P-glycoprotein levels, indicating that the NF-kappaB pathway contributes to acid ceramidase-mediated modulation of P-glycoprotein expression) [Tan 2019]; physiological function (acid ceramidase promotes drug resistance in acute myeloid leukemia through NF-kappaB-dependent P-glycoprotein upregulation. Elevated acid ceramidase levels in acute myeloid leukemia contribute to blast survival. Important role for the enzyme in drug resistance as well as cell survival) [Tan 2019]; malfunction abnormal function of the enzyme leads to Farber disease, spinal muscular atrophy with progressive myoclonic epilepsy, and is associated with Alzheimer's, diabetes, and cancer. Structural mapping of disease mutations reveals that most destabilize the protein fold [Gebai 2018]; a hydrophobic surface surrounding the substrate binding channel appears to be a site of membrane attachment where the enzyme accepts substrates facilitated by the accessory protein, saposin-D. The shape of the substrate binding channel appears to be specific for ceramide, as other membrane-resident lipids with bulky head groups, such as sphingomyelin, phospholipids, and cerebrosides, result in steric clashes binding in a manner similar to the modelled ceramide. Catalytic mechanism of substrate hydrolysis, molecular docking and simulation, overview. Uncovering the substrate-binding site upon autocleavage, the concomitant conformational change to the alpha-beta junction causes strand-beta3 containing Cys 143 to shift. This moves Cys143 away from Arg159 breaking their putative hydrogen bond, suggesting that for substrate cleavage Arg159 may not act as the general base. Instead, the general base in the activated state is mostly likely to be the newly formed N-terminus of the beta-subunit. Active site residue N320 stabilizes the N-terminus of Cys143 through hydrogen bonding with its side chain oxygen, whereas its side chain nitrogen provides the oxyanion hole for substrate hydrolysis and stabilizes the position of Glu225, also important for oxyanion hole formation. R333 hydrogen bonds to N320 and based on the substrate modeling above, is predicted to be important for engaging ceramide [Gebai 2018]
Function in Homo sapiens: physiological function acid ceramidase (aCDase, ASAH1) hydrolyzes lysosomal membrane ceramide into sphingosine, the backbone of all sphingolipids, to regulate many cellular processes [Gebai 2018]; evolution (the fold of ACER3 is similar to adiponectin receptors (ADIPORs), structure comparisons, overview) [Vasiliauskaite-Brooks 2018]; malfunction (loss of function in E33G-ACER3 mutant found in leukodystrophic patients, ACER3 deficiency leads to progressive leukodystrophy in early childhood, mutation impaires the ACER3 ceramidases activity in patients' cells. This loss of function results in higher level of several ceramide species in the blood, in particular for the ACER3 preferred substrates, C18:1 and C20:1 ceramides. It is proposed that these aberrant levels of ceramides in the brain result in an incorrect central myelination leading to the clinical phenotype associated with the ACER3 mutant, i.e., neurological regression at 6-13 months of age, truncal hypotonia, appendicular spasticity, dystonia, optic disc pallor, peripheral neuropathy, and neurogenic bladder) [Vasiliauskaite-Brooks 2018]; substrate docking and hydrolysis mechanism, molecular dynamics simulation and docking study, overview. Computational docking of N-oleoyl-D-sphingosine [Vasiliauskaite-Brooks 2018]; physiological function (alkaline ceramidases (ACERs) are a class of poorly understood transmembrane enzymes controlling the homeostasis of ceramides. They are implicated in human pathophysiology, including progressive leukodystrophy, colon cancer as well as acute myeloid leukemia. ACER3 has a catalytic Zn2+ binding site in its core and a Ca2+ binding site physically and functionally connected to the Zn2+ providing a structural explanation for the known regulatory role of Ca2+ on ACER3 enzymatic activity) [Vasiliauskaite-Brooks 2018]; evolution (ADIPORs display distant homology with alkaline ceramidases, comparison of structures of ADIPOR1 and ADIPOR2) [Vasiliauskaite-Brooks 2017]; metabolism (adiponectin receptors (ADIPORs) are integral membrane proteins that control glucose and lipid metabolism by mediating, at least in part, a cellular ceramidase activity that catalyses the hydrolysis of ceramide to produce sphingosine and a free fatty acid. ADIPOR2 possesses intrinsic basal ceramidase activity that is enhanced by adiponectin) [Vasiliauskaite-Brooks 2017]; possible mechanism for the hydrolytic activity of ADIPOR2 using computational approaches. In molecular dynamics simulations, the side chains of residues coordinating the zinc rearrange quickly to promote the nucleophilic attack of a zinc-bound hydroxide ion onto the ceramide amide carbonyl. Enzyme structure analysis, overbiew. An uninterrupted cavity goes through the entire receptor from the domain exposed to the upper lipid bilayer to the domain exposed to the cytoplasm. A tunnel enters the top half of the receptor between TM5 and TM6 and links the upper lipid bilayer to the FFA binding pocket. Some electron density is present in this domain indicating that this large opening might play a key role in modulating the entrance or exit of molecules to or from the receptor. On the intracellular side of ADIPOR2, the cavity splits into two tunnels immediately below the zinc binding domain, one of which is largely exposed to the cytoplasm [Vasiliauskaite-Brooks 2017]
Function in Homo sapiens: malfunction (ASAH1 reduction stimulates cell migration to the same extent as MITF inhibition. ASAH1 silencing in different cell types results in a significant increase in FAK phosphorylation. Conversely, forced expression of ASAH1 inhibits FAK phosphorylation. ASAH1-depleted cells are positive for the senescence-associated beta-galactosidase staining, and also MITF-silenced melanoma cells display features of senescence) [Leclerc 2019]; metabolism (the enzyme is a target of the microphthalmia-associated transcription factor (MITF). ASAH1 controls the switch between the proliferative and invasive phenotype in melanoma cells, and MITF also is a critical regulator of switch between proliferative and invasive phenotypes promoted by melanoma plasticity. MITF is also involved in the regulation of sphingolipid metabolism) [Leclerc 2019]; physiological function (acid ceramidase ASAH1 is a key enzyme of sphingolipid metabolism. ASAH1 controls melanoma cell proliferation and motile features. ASAH1 acts as a rheostat of the phenotypic switch in melanoma cells. Low ASAH1 expression is associated with an invasive behavior mediated by activation of the integrin alphavbeta5-FAK signaling cascade. ASAH1 controls the switch between the proliferative and invasive phenotype in melanoma cells) [Leclerc 2019]; malfunction (upregulation of ASAH1 confers resistance to radiation by altering the sphingolipid metabolism pathway. ASAH1 plays a similar role in recurrent or irradiated glioblastoma multiforme. ASAH1 inhibition by camofur results in cell death and elevated levels of ceramides in U87, SJGBM2, U87-10gy and SJGBM2-10gy cells) [Doan 2017]; physiological function (acid ceramidase (ASAH1), a lysosomal cysteine amidase, helps metabolize ceramides into sphingosine and free fatty acids. Ceramides promote senescence and apoptosis, while sphingososine-1-phospate (Sph-1P), the immediate metabolite of sphingosine, promotes cell survival, proliferation, inflammation, and angiogenesis. As such, overexpression of ASAH1 confers resistance to apoptosis) [Doan 2017]; metabolism (sphingolipid metabolism and interconnected bioactive metabolites derived from ceramide, overview. Ceramide, the essential synthetic building block for sphingomyelin, glycosphingolipids, and ceramide-1-phosphate is hydrolyzed by ceramidase to fatty acid and sphingosine, which then is phosphorylated to sphingosine-1-phosphate (S1P) by sphingosine kinases) [Malinina 2015]; analysis of the catalytic mechanism of eukaryotic neutral ceramidase, structurally based explanation for ceramide specificity, comparison to the bacterial neutral ceramidase, overview. A general acid-base catalysis mechanism is proposed for amide bond hydrolysis by nCDase. In this mechanism, the Zn2+ ion functions to activate a water molecule for nucleophilic attack of the amide carbon. His196 serves as a general base for proton extraction from water and subsequently, a general acid to shuttle this proton to the nitrogen of ceramide during amide bond cleavage. The catalytic domain of the human enzyme contains an extra 30-residue subdomain inserted within the loop between beta14 and alpha7. In human nCDase, the 30-residue subdomain insert replacing the 6-residue span of bacterial CDase displays specific mobility. Stabilization of the subdomain conformation is aided by two internal disulfide bridges, formed by four cysteines that are conserved in eukaryotes [Malinina 2015]
Function in Homo sapiens: physiological function (neutral ceramidases are key enzymes of sphingolipid metabolism that hydrolyze the fatty acyl/sphingosine amide linkage of ceramide at neutral pH) [Malinina 2015]; the human enzyme contains a 20 A deep, hydrophobic active site pocket stabilized by a eukaryotic-specific subdomain not present in bacterial ceramidases. Flexible ligand docking and prediction of a binding mode for ceramide. The nCDase uses a distinct catalytic strategy for Zn2+-dependent amidases, and generates ceramide specificity by sterically excluding sphingolipids with bulky headgroups and specifically recognizing the small hydroxyl headgroup of ceramide. Docking study with ligand C16-ceramide [Airola 2015]; physiological function (neutral ceramidase (nCDase) catalyzes conversion of the apoptosis-associated lipid ceramide to sphingosine, the precursor for the proliferative factor sphingosine-1-phosphate. Enzyme nCDase regulates the balance of ceramide and sphingosine-1-phosphate) [Airola 2015]
Expression in Homo sapiens: up-regulated (radiation-induced acid ceramidase upregulation confers resistance to taxane) [Liu 2009]; up-regulated (the retinoid N-(4-hydroxyphenyl)retinamide, i.e. fenretinide, increases the expression of ACER-2 through a retinoic acid receptor-independent and caspase-dependent manner) [Mao 2010]; up-regulated (treatment with fetal bovine serum (FBS) induces approximately a 60% increase in nCDase mRNA expression in coronary artery smooth muscle cells after 6 h. FBS elevates nCDase mRNA expression approximately 35% in HEK-293. cells c-Jun/AP-1 signaling in part regulates serum-induced human nCDase gene transcription) [O’Neill 2011]; up-regulated (interleukin-1beta increases the activity, mRNA levels and protein synthesis of acid ceramidase) [Canals 2011]; up-regulated (interleukin-1beta increases the activity, mRNA levels and protein synthesis of neutral ceramidase) [Canals 2011]; up-regulated (isoform ACER2 is upregulated in tumors) [Canals 2011]; down-regulated (significantly decreased ceramide levels are observed in human colon cancers, gliomas, ovarian cancers, thyroid and gastrointestinal cancers) [Park 2010]; up-regulated (acid ceramidase is overexpressed in most prostate tumors) [Beckham 2012]; up-regulated (ACTH/cAMP signaling stimulates acid ceramidase ASAH1 transcription and activity) [Lucki 2012a]; up-regulated (ACTH/cAMP signaling stimulates the enzyme transcription and activity) [Lucki 2012a]; down-regulated (the prominent antiestrogen tamoxifen is a pan-effective acid ceramidase inhibitor in the low micromolar range, as demonstrated in a wide spectrum of cancer cell types, prostate, pancreatic, colorectal, and breast. Tamoxifen does not impact cell viability or inhibit the enzyme activity in cell-free assays. Mechanism of action via increases in lysosomal membrane permeability, and time- and dose-dependent downregulation of acid ceramidase protein expression, overview. The downregulation can be blocked by a cathepsin B inhibitor) [Morad 2013]; down-regulated (gemcitabine downregulates the neutral ceramidase) [Ito 2014]; up-regulated (ionizing radiation selectively upregulates acid ceramidase in prostate cancer PCa cells, no induction of neutral and alkaline ceraamidases. Radiation-induced acid ceramidase gene transactivation by activator protein 1 binding on the proximal promoter is sensitive to inhibition of de novo ceramide biosynthesis, as demonstrated by promoter reporter and ChIP-qPCR analyses) [Cheng 2013]; down-regulated (acid ceramidase expression in gingival cells is suppressed by stimulation with Porphyromonas gingivalis in vitro) [Azuma 2018]
Expression in Homo sapiens: up-regulated (A-375 cells are induced by doxycycline to overexpress the enzyme) [Ordonez 2019]; up-regulated (the microphthalmia-associated transcription factor (MITF) drives expression of ASAH1. MITF is a transcription factor that binds to DNA to control the expression of its targets. MITF stimulates the activity of ASAH1 promoter) [Leclerc 2019]; up-regulated (irradiation induces expression of ASAH1 in glioblastoma multiforme cells, radiation induces oversecretion of ASAH1) [Doan 2017]
Localisation in Homo sapiens: lysosome [Levade 1995, Elojeimy 2006, Mao 2008, Mahdy 2009, Park 2010, Morad 2013, Alves 2013, Bai 2018, Ferraz 2016, Gebai 2018, Leclerc 2019, Doan 2017]; extracellular [Bernardo 1995]; extracellular (the majority of the recombinant AC overexpressed in CHO cells is secreted into the culture media) [He 2003]; subcellular localization, overview [Hwang 2005]; Golgi apparatus (CER2) [Xu 2006]; membrane (transmembrane protein) [Xu 2006]; microsome [Xu 2006, Sun 2010, Coant 2019]; endoplasmic reticulum [Mao 2008]; Golgi apparatus [Mao 2008, Sun 2009, Coant 2019, Sakamoto 2018]; plasma membrane [Mao 2008, Coant 2019, Sakamoto 2018]; lysosome (acid ceramidase) [Claus 2009, Canals 2011]; membrane [Claus 2009]; lysosome (predominantly) [Liu 2009]; Golgi apparatus (ACER2) [Mao 2010]; Golgi membrane (ACER2 has 7 putative transmembrane domains, ACER2 membrane topology, overview. The N-terminal tail is necessary for both ACER2 activity and Golgi localization) [Sun 2010]; ACER2 C- and N-termini are oriented in the lumen of the Golgi complex and cytosol, respectively [Sun 2010]; endoplasmic reticulum (alkaline ceramidase) [Canals 2011]; extracellular (acid ceramidase) [Canals 2011]; extracellular (neutral ceramidase) [Canals 2011]; Golgi apparatus (alkaline ceramidase) [Canals 2011]; plasma membrane (neutral ceramidase) [Canals 2011]; endolysosome [Jenkins 2011]; nucleus [Lucki 2012a, Lucki 2012b, Beckham 2013]; membrane (the neutral ceramidase is membrane-bound, enzyme membrane topology, overview) [Ito 2014]; soluble [Alves 2013]; endosome [Coant 2019]; mitochondrion [Coant 2019]; determination and analysis of subcellular localization of wild-type and recombinantly overexpressed immunostained nCDase [Sakamoto 2018]; membrane (ACER3 is an intramembrane enzyme with a seven transmembrane domain architecture) [Vasiliauskaite-Brooks 2018]; membrane (ADIPOR2 contains 7 transmembrane segments) [Vasiliauskaite-Brooks 2017]; extracellular (the enzyme is secreted) [Doan 2017]

References:
[Levade 1995] Levade, T.; Tempesta, M.C.; Moser, H.W.; Fensom, A.H.; Harzer, K.; Moser, A.B.; Salvayre, R. Sulfatide and sphingomyelin loading of living cells as tools for the study of ceramide turnover by lysosomal ceramidase - implications for the diagnosis of Farber disease (1995), Biochem. Mol. Med., 54, 117-125.
[Bernardo 1995] Bernardo, K.; Hurwitz, R.; Zenk, T.; Desnick, R.J.; Ferlinz, K.; Schuchman, E.H.; Sandhoff, K. Purification, characterization, and biosynthesis of human acid ceramidase (1995), J. Biol. Chem., 270, 11098-11102.
[He 2003] He, X.; Okino, N.; Dhami, R.; Dagan, A.; Gatt, S.; Schulze, H.; Sandhoff, K.; Schuchman, E.H. Purification and characterization of recombinant, human acid ceramidase. Catalytic reactions and interactions with acid sphingomyelinase (2003), J. Biol. Chem., 278, 32978-32986.
[Hwang 2005] Hwang, Y.H.; Tani, M.; Nakagawa, T.; Okino, N.; Ito, M. Subcellular localization of human neutral ceramidase expressed in HEK293 cells (2005), Biochem. Biophys. Res. Commun., 331, 37-42.
[Xu 2006] Xu, R.; Jin, J.; Hu, W.; Sun, W.; Bielawski, J.; Szulc, Z.; Taha, T.; Obeid, L.M.; Mao, C. Golgi alkaline ceramidase regulates cell proliferation and survival by controlling levels of sphingosine and S1P (2006), FASEB J., 20, 1813-1825.
[Elojeimy 2006] Elojeimy, S.; Holman, D.H.; Liu, X.; El-Zawahry, A.; Villani, M.; Cheng, J.C.; Mahdy, A.; Zeidan, Y.; Bielwaska, A.; Hannun, Y.A.; Norris, J.S. New insights on the use of desipramine as an inhibitor for acid ceramidase (2006), FEBS Lett., 580, 4751-4756.
[Mao 2008] Mao, C.; Obeid, L.M. Ceramidases: regulators of cellular responses mediated by ceramide, sphingosine, and sphingosine-1-phosphate (2008), Biochim. Biophys. Acta, 1781, 424-434.
[Sun 2009] Sun, W.; Hu, W.; Xu, R.; Jin, J.; Szulc, Z.M.; Zhang, G.; Galadari, S.H.; Obeid, L.M.; Mao, C. Alkaline ceramidase 2 regulates beta1 integrin maturation and cell adhesion (2009), FASEB J., 23, 656-666.
[Mahdy 2009] Mahdy, A.E.; Cheng, J.C.; Li, J.; Elojeimy, S.; Meacham, W.D.; Turner, L.S.; Bai, A.; Gault, C.R.; McPherson, A.S.; Garcia, N.; Beckham, T.H.; Saad, A.; Bielawska, A.; Bielawski, J.; Hannun, Y.A.; Keane, T.E.; Taha, M.I.; Hammouda, H.M.; Norris, J.S.; Liu, X. Acid ceramidase upregulation in prostate cancer cells confers resistance to radiation: AC inhibition, a potential radiosensitizer (2009), Mol. Ther., 17, 430-438.
[Claus 2009] Claus, R.A.; Dorer, M.J.; Bunck, A.C.; Deigner, H.P. Inhibition of sphingomyelin hydrolysis: targeting the lipid mediator ceramide as a key regulator of cellular fate (2009), Curr. Med. Chem., 16, 1978-2000.
[Liu 2009] Liu, X.; Cheng, J.C.; Turner, L.S.; Elojeimy, S.; Beckham, T.H.; Bielawska, A.; Keane, T.E.; Hannun, Y.A.; Norris, J.S. Acid ceramidase upregulation in prostate cancer: role in tumor development and implications for therapy (2009), Expert Opin. Ther. Targets, 13, 1449-1458.
[Mao 2010] Mao, Z.; Sun, W.; Xu, R.; Novgorodov, S.; Szulc, Z.M.; Bielawski, J.; Obeid, L.M.; Mao, C. Alkaline ceramidase 2 (ACER2) and its product dihydrosphingosine mediate the cytotoxicity of 4-HPR in tumor cells (2010), J. Biol. Chem., 285, 29087-29090.
[Sun 2010] Sun, W.; Jin, J.; Xu, R.; Hu, W.; Szulc, Z.M.; Bielawski, J.; Obeid, L.M.; Mao, C. Substrate specificity, membrane topology, and activity regulation of human alkaline ceramidase 2 (ACER2) (2010), J. Biol. Chem., 285, 8995-9007.
[O’Neill 2011] O’Neill, S.M.; Houck, K.L.; Yun, J.K.; Fox, T.E.; Kester, M. AP-1 binding transcriptionally regulates human neutral ceramidase (2011), Arch. Biochem. Biophys., 511, 31-39.
[Canals 2011] Canals, D.; Perry, D.M.; Jenkins, R.W.; Hannun, Y.A. Drug targeting of sphingolipid metabolism: sphingomyelinases and ceramidases (2011), Br. J. Pharmacol., 163, 694-712.
[Park 2010] Park, J.; Yoon, S. Ceramide, a crucial functional lipid, and its metabolic regulation by acid ceramidase (2010), Food Sci. Biotechnol., 19, 859-864.
[Beckham 2012] Beckham, T.H.; Lu, P.; Cheng, J.C.; Zhao, D.; Turner, L.S.; Zhang, X.; Hoffman, S.; Armeson, K.E.; Liu, A.; Marrison, T.; Hannun, Y.A.; Liu, X. Acid ceramidase-mediated production of sphingosine 1-phosphate promotes prostate cancer invasion through upregulation of cathepsin B (2012), Int. J. Cancer, 131, 2034-2043.
[Jenkins 2011] Jenkins, R.W.; Clarke, C.J.; Canals, D.; Snider, A.J.; Gault, C.R.; Heffernan-Stroud, L.; Wu, B.X.; Simbari, F.; Roddy, P.; Kitatani, K.; Obeid, L.M.; Hannun, Y.A. Regulation of CC ligand 5/RANTES by acid sphingomyelinase and acid ceramidase (2011), J. Biol. Chem., 286, 13292-13303.
[Lucki 2012a] Lucki, N.C.; Bandyopadhyay, S.; Wang, E.; Merrill, A.H.; Sewer, M.B. Acid ceramidase (ASAH1) is a global regulator of steroidogenic capacity and adrenocortical gene expression (2012), Mol. Endocrinol., 26, 228-243.
[Morad 2013] Morad, S.; Levin, J.; Tan, S.; Fox, T.; Feith, D.; Cabot, M. Novel off-target effect of tamoxifen - inhibition of acid ceramidase activity in cancer cells (2013), Biochim. Biophys. Acta, 1831, 1657-1664.
[Ito 2014] Ito, M.; Okino, N.; Tani, M. New insight into the structure, reaction mechanism, and biological functions of neutral ceramidase (2014), Biochim. Biophys. Acta, 1841, 682-691.
[Cheng 2013] Cheng, J.; Bai, A.; Beckham, T.; Tucker Marrison, S.; Yount, C.; Young, K.; Lu, P.; Bartlett, A.; Wu, B.; Keane, B.; Armeson, K.; Marshall, D.; Keane, T.; Smith, M.; Ellen Jones, E.; Drake Jr., R.; Bielawska, A.; Norris, J.; Liu, X. Radiation-induced acid ceramidase confers prostate cancer resistance and tumor relapse (2013), J. Clin. Invest., 123, 4344-4358.
[Camacho 2013] Camacho, L.; Meca-Cortes, O.; Abad, J.L.; Garcia, S.; Rubio, N.; Diaz, A.; Celia-Terrassa, T.; Cingolani, F.; Bermudo, R.; Fernandez, P.L.; Blanco, J.; Delgado, A.; Casas, J.; Fabrias, G.; Thomson, T.M. Acid ceramidase as a therapeutic target in metastatic prostate cancer (2013), J. Lipid Res., 54, 1207-1220.
[Lucki 2012b] Lucki, N.C.; Li, D.; Bandyopadhyay, S.; Wang, E.; Merrill, A.H.; Sewer, M.B. Acid ceramidase (ASAH1) represses steroidogenic factor 1-dependent gene transcription in H295R human adrenocortical cells by binding to the receptor (2012), Mol. Cell. Biol., 32, 4419-4431.
[Alves 2013] Alves, M.; Trionnaire, E.; Ribeiro, I.; Carpentier, S.; Harzer, K.; Levade, T.; Ribeiro, M. Molecular basis of acid ceramidase deficiency in a neonatal form of Farber disease: identification of the first large deletion in ASAH1 gene (2013), Mol. Genet. Metab., 109, 276-281.
[Beckham 2013] Beckham, T.H.; Cheng, J.C.; Lu, P.; Marrison, S.T.; Norris, J.S.; Liu, X. Acid ceramidase promotes nuclear export of PTEN through sphingosine 1-phosphate mediated Akt signaling (2013), PLoS ONE, 8, e76593.
[Realini 2013] Realini, N.; Solorzano, C.; Pagliuca, C.; Pizzirani, D.; Armirotti, A.; Luciani, R.; Costi, M.P.; Bandiera, T.; Piomelli, D. Discovery of highly potent acid ceramidase inhibitors with in vitro tumor chemosensitizing activity (2013), Sci. Rep., 3, 1035.
[Coant 2019] Coant, N.; Hannun, Y.A. Neutral ceramidase advances in mechanisms, cell regulation, and roles in cancer (2019), Adv. Biol. Regul., 71, 141-146 .
[Azuma 2018] Azuma, M.M.; Balani, P.; Boisvert, H.; Gil, M.; Egashira, K.; Yamaguchi, T.; Hasturk, H.; Duncan, M.; Kawai, T.; Movila, A. Endogenous acid ceramidase protects epithelial cells from Porphyromonas gingivalis-induced inflammation in vitro (2018), Biochem. Biophys. Res. Commun., 495, 2383-2389 .
[Bai 2018] Bai, A.; Bielawska, A.; Rahmaniyan, M.; Kraveka, J.M.; Bielawski, J.; Hannun, Y.A. Dose dependent actions of LCL521 on acid ceramidase and key sphingolipid metabolites (2018), Bioorg. Med. Chem., 26, 6067-6075 .
[Baduva 2019] Baduva, K.; Buechter, L.; Kreyenkamp, K.; Westphal, L.; Wilker, B.; Kohnen, M.; Schuchman, E.H.; Edwards, M.J.; Becker, K.A.; Gulbins, E.; Carpinteiro, A. Signalling effects induced by acid ceramidase in human epithelial or leukemic cell lines (2019), Cell. Physiol. Biochem., 52, 1092-1102 .
[Ferraz 2016] Ferraz, M.J.; Marques, A.R.; Appelman, M.D.; Verhoek, M.; Strijland, A.; Mirzaian, M.; Scheij, S.; Ouairy, C.M.; Lahav, D.; Wisse, P.; Overkleeft, H.S.; Boot, R.G.; Aerts, J.M. Lysosomal glycosphingolipid catabolism by acid ceramidase formation of glycosphingoid bases during deficiency of glycosidases (2016), FEBS Lett., 590, 716-725 .
[Ordonez 2019] Ordonez, Y.F.; Abad, J.L.; Aseeri, M.; Casas, J.; Garcia, V.; Casasampere, M.; Schuchman, E.H.; Levade, T.; Delgado, A.; Triola, G.; Fabrias, G. Activity-based imaging of acid ceramidase in living cells (2019), J. Am. Chem. Soc., 141, 7736-7742 .
[Sakamoto 2018] Sakamoto, W.; Coant, N.; Canals, D.; Obeid, L.M.; Hannun, Y.A. Functions of neutral ceramidase in the Golgi apparatus (2018), J. Lipid Res., 59, 2116-2125 .
[Tan 2019] Tan, S.F.; Dunton, W.; Liu, X.; Fox, T.E.; Morad, S.A.F.; Desai, D.; Doi, K.; Conaway, M.R.; Amin, S.; Claxton, D.F.; Wang, H.G.; Kester, M.; Cabot, M.C.; Feith, D.J.; Loughran, T.P. Acid ceramidase promotes drug resistance in acute myeloid leukemia through NF-kappaB-dependent P-glycoprotein upregulation (2019), J. Lipid Res., 60, 1078-1086 .
[Gebai 2018] Gebai, A.; Gorelik, A.; Li, Z.; Illes, K.; Nagar, B. Structural basis for the activation of acid ceramidase (2018), Nat. Commun., 9, 1621 .
[Vasiliauskaite-Brooks 2018] Vasiliauskaite-Brooks, I.; Healey, R.D.; Rochaix, P.; Saint-Paul, J.; Sounier, R.; Grison, C.; Waltrich-Augusto, T.; Fortier, M.; Hoh, F.; Saied, E.M.; Arenz, C.; Basu, S.; Leyrat, C.; Granier, S. Structure of a human intramembrane ceramidase explains enzymatic dysfunction found in leukodystrophy (2018), Nat. Commun., 9, 5437 .
[Vasiliauskaite-Brooks 2017] Vasiliauskaite-Brooks, I.; Sounier, R.; Rochaix, P.; Bellot, G.; Fortier, M.; Hoh, F.; De Colibus, L.; Bechara, C.; Saied, E.M.; Arenz, C.; Leyrat, C.; Granier, S. Structural insights into adiponectin receptors suggest ceramidase activity (2017), Nature, 544, 120-123 .
[Leclerc 2019] Leclerc, J.; Garandeau, D.; Pandiani, C.; Gaudel, C.; Bille, K.; Nottet, N.; Garcia, V.; Colosetti, P.; Pagnotta, S.; Bahadoran, P.; Tondeur, G.; Mograbi, B.; Dalle, S.; Caramel, J.; Levade, T.; Ballotti, R.; Andrieu-Abadie, N.; Bertolotto, C. Lysosomal acid ceramidase ASAH1 controls the transition between invasive and proliferative phenotype in melanoma cells (2019), Oncogene, 38, 1282-1295 .
[Doan 2017] Doan, N.B.; Nguyen, H.S.; Al-Gizawiy, M.M.; Mueller, W.M.; Sabbadini, R.A.; Rand, S.D.; Connelly, J.M.; Chitambar, C.R.; Schmainda, K.M.; Mirza, S.P. Acid ceramidase confers radioresistance to glioblastoma cells (2017), Oncol. Rep., 38, 1932-1940 .
[Malinina 2015] Malinina, L.; Brown, R.E. Catalytic mechanism of eukaryotic neutral ceramidase (2015), Structure, 23, 1371-1372 .
[Airola 2015] Airola, M.V.; Allen, W.J.; Pulkoski-Gross, M.J.; Obeid, L.M.; Rizzo, R.C.; Hannun, Y.A. Structural basis for ceramide recognition and hydrolysis by human neutral ceramidase (2015), Structure, 23, 1482-1491 .